A drug

Properties
Formula: C4490H7579N1305O1485S30
Exact mass: 104503.9278
Mol weight: 104567.12
Type: Peptide Enzyme replacement therapy product
Sequence: (Heavy chain) SETQANSTTD ALNVLLIIVD DLRPSLGCYG DKLVRSPNID QLASHSLLFQ NAFAQQAVCA PSRVSFLTGR RPDTTRLYDF NSYWRVHAGN FSTIPQYFKE NGYVTMSVGK VFHPGISSNH TDDSPYSWSF PPYHPSSEKY ENTKTCRGPD GELHANLLCP VDVLDVPEGT LPDKQSTEQA IQLLEKMKTS ASPFFLAVGY HKPHIPFRYP KEFQKLYPLE NITLAPDPEV PDGLPPVAYN PWMDIRQRED VQALNISVPY GPIPVDFQRK IRQSYFASVS YLDTQVGRLL SALDDLQLAN STIIAFTSDH GWALGEHGEW AKYSNFDVAT HVPLIFYVPG RTASLPEAGE KLFPYLDPFD SASQLMEPGR QSMDLVELVS LFPTLAGLAG LQVPPRCPVP SFHVELCREG KNLLKHFRFR DLEEDPYLPG NPRELIAYSQ YPRPSDIPQW NSDKPSLKDI KIMGYSIRTI DYRYTVWVGF NPDEFLANFS DIHAGELYFV DSDPLQDHNM YNDSQGGDLF QLLMPGGGGS DKTHTCPPCP APEAAGGPSV FLFPPKPKDT LMISRTPEVT CVVVDVSHED PEVKFNWYVD GVEVHNAKTK PREEQYNSTY RVVSVLTVLH QDWLNGKEYK CKVSNKALPA PIEKTISKAK GQPREPQVYT LPPSRDELTK NQVSLSCAVK GFYPSDIAVE WESNGQPENN YKTTPPVLDS DGSFFLVSKL TVDKSRWQQG NVFSCSVMHE ALHNHYTQKS LSLSPGK (Light chain) DKTHTCPPCP APEAAGGPSV FLFPPKPKDT LMISRTPEVT CVVVDVSHED PEVKFNWYVD GVEVHNAKTK PREEQYNSTY RVVSVLTVLH QDWLNGKEYK CKVSNKALPA PIEKTISKAK GQPREPQVYT LPPSRDELTK NQVSLWCLVK GFYPSDIAVE WESYGTEWAN YKTTPPVLDS DGSFFLYSKL TVTKEEWQQG FVFSCSVMHE ALHNHYTQKS LSLSPGK (Disufide bridge: H146-H159, H397-H407, H536-L6, H539-L9, H571-H631, H677-H735, L41-L101, L147-L205)

Efficacy
Lysosomal storage disease treatment, Enzyme replacement (iduronate-2-sulfatase)

Targets
IDS* [HSA_VAR:3423v1]
TFRC (CD71)

Pathways of the targets
Glycosaminoglycan degradation (hsa00531)
HIF-1 signaling pathway (hsa04066)
Lysosome (hsa04142)
Endocytosis (hsa04144)
Phagosome (hsa04145)
Ferroptosis (hsa04216)
TGF-beta signaling pathway (hsa04350)
Hematopoietic cell lineage (hsa04640)

The drug described above: Tividenofusp alfa (USAN/INN)
KEGG drug D12806

Classification
Target-based classification of drugs > Peptidases and inhibitors > Metallo peptidases > Family M28 > TFRC (CD71)
Target-based classification of drugs > Enzymes > Hydrolases (EC3) > Sulfatases > IDS* [HSA_VAR:3423v1]

Comment
Fusion protein, enzyme-antibody
Treatment of mucopolysaccharidosis type II (MPS II; Hunter syndrome)

Cross-references
CAS: 2641020-57-5
PubChem: 497621219
